Participants:
- 8-hydroxy-(11S,12S)-epoxy-(5Z,9E,14Z)-eicosatrienoate [hepoxilin A3(1−)]: CHEBI:132127; formula C20H31O4, charge -1; SMILES CCCCC/C=C\C[C@@H]1O[C@H]1/C=C/C(O)C/C=C\CCCC(=O)[O-]
- H2O [water]: CHEBI:15377; formula H2O, charge 0; SMILES O
- (8,11R,12S)-trihydroxy-(5Z,9E,14Z)-eicosatrienoate [trioxilin A3(1−)]: CHEBI:78100; formula C20H33O5, charge -1; SMILES CCCCC/C=C\C[C@H](O)[C@H](O)/C=C/C(O)C/C=C\CCCC(=O)[O-]
Reaction SMILES (left to right): [H][C@@]1(/C=C/C(O)C/C=C\CCCC(=O)[O-])O[C@@]1([H])C/C=C\CCCCC.[H]O[H]>>CCCCC/C=C\C[C@H](O)[C@H](O)/C=C/C(O)C/C=C\CCCC(=O)[O-]
Status: approved, chemically balanced.

Enzymes curated in Swiss-Prot (3 proteins, 3 organisms):
- Homo sapiens (Human): EPHX2, Bifunctional epoxide hydrolase 2 (P34913; physiological direction left-to-right; experimental; PMID:21217101)
- Mus musculus (Mouse): Ephx2, Bifunctional epoxide hydrolase 2 (P34914; physiological direction left-to-right; experimental; PMID:21217101)
- Rattus norvegicus (Rat): Ephx2, Bifunctional epoxide hydrolase 2 (P80299; physiological direction left-to-right; experimental; PMID:21217101)

Literature: PMID:21217101, PMID:3942774, PMID:2722835

These participants make up RHEA:50896: 8-hydroxy-(11S,12S)-epoxy-(5Z,9E,14Z)-eicosatrienoate + H2O = (8,11R,12S)-trihydroxy-(5Z,9E,14Z)-eicosatrienoate
